# Decanal
KEGG compound C12307
Also called: 1-Decanal

[Properties]
- Formula: C10H20O
- Exact mass: 156.1514
- Mol weight: 156.26

[Classification]
- Lipids > FA  Fatty acyls > FA06 Fatty aldehydes

[Cross-references]
- CAS: 112-31-2
- PubChem: 582698
- ChEBI: 31457
- LIPIDMAPS: LMFA06000052
- KNApSAcK: C00030099 C00030804
- PDB-CCD: 8YP[PDBj]
- NIKKAJI: J2.888F
